apulose 4-phosphate (cpd38096) in ModelSEED biochemistry

formula C5H9O8P, charge -2; SMILES O=C(CO)C(O)(CO)COP(=O)([O-])[O-]; InChIKey ICOBPPWZFJRDGN-UHFFFAOYSA-L

Synonyms: 1,3,4-trihydroxy-3-[(phosphonatooxy)methyl]butan-2-one

MetaCyc CPD-22555; ChEBI 141351

Formed in:
- ATP + apulose <=> ADP + H+ + apulose 4-phosphate (rxn54201)
Consumed in:
- Glyceraldehyde3-phosphate + apulose 4-phosphate <=> Glycerone-phosphate + D-Xylulose5-phosphate (rxn54202)